Left side:
- cyanurate [cyanuric acid]: CHEBI:38028; formula C3H3N3O3, charge 0; SMILES Oc1nc(O)nc(O)n1
- H2O [water]: CHEBI:15377; formula H2O, charge 0; SMILES O
Right side:
- biuret: CHEBI:18138; formula C2H5N3O2, charge 0; SMILES NC(=O)NC(N)=O
- CO2 [carbon dioxide]: CHEBI:16526; formula CO2, charge 0; SMILES O=C=O
Reaction SMILES (left to right): OC1=NC(O)=NC(O)=N1.[H]O[H]>>NC(=O)NC(N)=O.O=C=O
Status: approved, chemically balanced.

Literature: PMID:28345631, PMID:31181074, PMID:12788776, PMID:11544232, PMID:29523689

These participants make up RHEA:14641: cyanurate + H2O = biuret + CO2
Comment: Multi-step reaction: RHEA:70363 and RHEA:70355
